Benzoic acid Drug Metabolism Action Pathway (PW145541)

Organism: Homo sapiens
Category: Drug Action

Compounds and other labels in the diagram
Benzoic acid